putative caffeoyl-CoA 3-O-methyltransferase
KEGG ortholog K13067
Symbol: ATTSM1
EC: 2.1.1.-

Reactions catalysed
N1,N5,N10-Tri(hydroxyferuloyl) spermidine + S-Adenosyl-L-methionine <=> N1,N5-Di(hydroxyferuloyl)-N10-sinapoyl spermidine + S-Adenosyl-L-homocysteine (R08987)

Pathways
Phenylpropanoid biosynthesis (map00940)
Biosynthesis of secondary metabolites (map01110)

Genes in model organisms
Arabidopsis thaliana (thale cress): TSM1

References
Grienenberger E et al. A BAHD acyltransferase is expressed in the tapetum of Arabidopsis anthers and is involved in the synthesis of hydroxycinnamoyl spermidines. Plant J 58:246-59 (2009) PMID:19077165
